Text mining of the figure suggests these Homo sapiens genes: CASP9, CASP3, GSDME, LATS1, YAP1

Caption: The Legionella effector kinases exhibit distinct host-targeting activities. LegK1 phosphorylates IκB, resulting in NF-κB pathway activation. LegK2 phosphorylates the ARP2/3 complex to inhibit actin polymerization. LegK3 phosphorylates caspase-3, caspase-7, and caspase-9, thereby blocking apoptosis and pyroptosis. LegK4 impairs global protein synthesis by phosphorylating Hsp70. LegK7 hijacks the Hippo signaling pathway via MOB1 phosphorylation. HSP, heat shock protein
Paper: Modulation of host functions by bacterial serine/threonine protein kinase effector proteins. Jinli Ge, et al. J Biol Chem. 2025 Dec;301(12). PMC12756638, F4
Pathway figure: Legionella effector kinases exhibit distinct host-targeting activities
